EC 4.2.1.18: methylglutaconyl-CoA hydratase (BRENDA)
Reaction: (S)-3-hydroxy-3-methylglutaryl-CoA = trans-3-methylglutaconyl-CoA + H2O
Class: Lyases > Carbon-oxygen lyases > Hydro-lyases
Synonyms: hydratase, methylglutaconyl coenzyme A, methylglutaconyl coenzyme A hydratase, 3-methylglutaconyl CoA hydratase, methylglutaconase, MG-CoA hydratase, HMG-CoA hydrolyase, AUH, (3S)-methylglutaconyl-CoA hydratase, MGCH, 3MGH, 3-methylglutaconyl-CoA hydratase, 3-MG-CoA, AU RNA binding protein/enoyl-Coenzyme A hydratase, LiuC, Tb427.10.4000, 3-MGCoA-H, At4g16800
BRENDA pathways: leucine metabolism
KEGG pathways: Valine, leucine and isoleucine degradation
MetaCyc pathways: L-leucine degradation I; ferrichrome A biosynthesis

Protein in Homo sapiens: studied in [Gibson 1988]; patients with methylglutaconyl-CoA hydratase deficiency with diverse clinical syndromes [Gibson 1992, Narisawa 1989]; patients with 3-methylglutaconic aciduria type I [Loupatty 2004]; AUH (Q13825) [Mack 2006b, Di Rosa 2006, Kurimoto 2009, Su 2014]; gene AUH [Mercimek-Mahmutoglu 2011]
Natural substrates and products in Homo sapiens: (S)-3-Hydroxy-3-methylglutaryl-CoA -> ? (penultimate step in Leu catabolism) [Gibson 1988]; (S)-3-hydroxy-3-methylglutaryl-CoA -> trans-3-methylglutaconyl-CoA + H2O (fifth step in the leucine degradation pathway) [Mack 2006b]; (S)-3-hydroxy-3-methylglutaryl-CoA -> trans-3-methylglutaconyl-CoA + H2O (catalyzes fifth step in the leucine degradation pathway) [Di Rosa 2006]; trans-3-methylglutaconyl-CoA + H2O -> (S)-3-hydroxy-3-methylglutaryl-CoA [Su 2014]
Substrates and products in Homo sapiens: (S)-3-hydroxy-3-methylglutaryl-CoA <=> trans-3-methylglutaconyl-CoA + H2O [Gibson 1988]; trans-3-methylglutaconyl-CoA + H2O -> (S)-3-hydroxymethylglutaryl-CoA [Gibson 1988]; (S)-3-hydroxy-3-methylglutaryl-CoA -> trans-3-methylglutaconyl-CoA + H2O [Gibson 1992, Narisawa 1989, Loupatty 2004]; (E)-3-methylglutaconyl-1-CoA -> ? (different co-substrates tested) [Mack 2006b]; (E)-glutaconyl-CoA -> ? (different co-substrates tested) [Mack 2006b]; (R,S)-3-hydroxy-3-methylglutaryl-CoA -> ? (different co-substrates tested) [Mack 2006b]; (S)-3-hydroxy-3-methylglutaryl-CoA -> trans-3-methylglutaconyl-CoA + H2O (leucine degradation pathway, human AUH gene encoding a bifunctional enzyme with RNA-binding activity and enoyl-CoA-hydratase activity) [Mack 2006b]; 3-hydroxybutyryl-CoA -> ? (different co-substrates tested) [Mack 2006b]; 3-methylcrotonyl-CoA -> ? (different co-substrates tested) [Mack 2006b]; crotonyl-CoA -> ? (different co-substrates tested) [Mack 2006b]; (S)-3-hydroxy-3-methylglutaryl-CoA -> trans-3-methylglutaconyl-CoA + H2O (four types of the human disease 3-methylglutaconic aciduria distinguished, only form I is due to deficient activity of 3-methylglutaconyl-CoA hydratase leading to accumulation of 3-methylglutaconate) [Di Rosa 2006]
KM in Homo sapiens: 0.0069 mM for (S)-3-hydroxymethylglutaryl-CoA (fibroblast enzyme) [Gibson 1988]; 0.0094 mM for (S)-3-hydroxymethylglutaryl-CoA (lymphocyte enzyme) [Gibson 1988]; kinetic constants determined by HPLC and mass spectrometry, assay conditions indicated [Mack 2006b]; 0.0024 mM for (E)-glutaconyl-CoA [Mack 2006b]; 0.0083 mM for (E)-3-methylglutaconyl-CoA [Mack 2006b]; 0.347 mM for 3-methylcrotonyl-CoA [Mack 2006b]; 2.25 mM for (R,S)-3-hydroxy-3-methylglutaryl-CoA [Mack 2006b]; 12.1 mM for crotonyl-CoA [Mack 2006b]; 55.2 mM for 3-hydroxybutyryl-CoA [Mack 2006b]
kcat in Homo sapiens: kinetic constants determined by HPLC and mass spectrometry [Mack 2006b]; 0.26 s-1 for (R,S)-3-hydroxy-3-methylglutaryl-CoA [Mack 2006b]; 1.4 s-1 for (E)-glutaconyl-CoA [Mack 2006b]; 1.7 s-1 for 3-hydroxybutyryl-CoA [Mack 2006b]; 2.9 s-1 for 3-methylcrotonyl-CoA [Mack 2006b]; 5.1 s-1 for (E)-3-methylglutaconyl-CoA [Mack 2006b]; 6.8 s-1 for crotonyl-CoA [Mack 2006b]
Specific activity in Homo sapiens: highly sensitive assay method, that allows reliable determination of enzyme activity in crude extract [Gibson 1988]; direct nonisotopic activity assay in human skin fibroblast homogenates developed, products analyzed by HPLC, AUH-decifiency by mutations reveals 9% of the wild-type enzyme activity and increased levels of 3-methylglutaric acid and 3-hydroxyisovaleric acid [Mack 2006b]; activity of 3-methylglutaconyl-CoA hydratase measured in fibroblasts within normal limits in all patients, urinary organic acid analysis determined by HPLC or mass spectrometry, increase of 3-methylglutaconic acid in all cases, and 3-methylglutaric acid in four out five patients, three novel subtypes of the diseease 3-methylglutaconic aciduria not coupled to impaired activity of 3-methylglutaconyl-CoA hydratase [Di Rosa 2006]
Function in Homo sapiens: malfunction (enzyme deficiency, due to homozygous deletion of exons 1-3 within the AUH gene, leads to 3-methylglutaconic aciduria type I with phenotypic heterogeneity, e.g. learning disability, attention deficit-hyperactivity and early onset subclinical leukoencephalopathy or severe expressive speech delay and delay in speech sound development with normal cognitive functions, overview) [Mercimek-Mahmutoglu 2011]
Localisation in Homo sapiens: mitochondrion [Mack 2006b, Di Rosa 2006]
Source tissue in Homo sapiens: fibroblast [Gibson 1988]; lymphocyte [Gibson 1988]; skin fibroblast (cultured) [Loupatty 2004]; fibroblast (direct activity assay in fibroblast homogenates) [Mack 2006b]; fibroblast (activity of 3-methylglutaconyl-CoA hydratase measured) [Di Rosa 2006]; fibroblast (skin) [Mercimek-Mahmutoglu 2011]
Variants in Homo sapiens: A240V (site-directed mutagenesis, nucleotide exchange C719T) [Mack 2006b]
Subunits in Homo sapiens: dimer or trimer (AUH trimer dimerizes upon binding to one molecule of a long RNA containing 24 repeats of the AUUU motif, (AUUU)24A, determined by mass-spectroscopy) [Kurimoto 2009]; trimer (mainly exists as a trimer in solution, determined by mass-spectroscopy) [Kurimoto 2009]
Molecular weight in Homo sapiens: 89980 Da (mass spectroscopy, RNA free AUH) [Kurimoto 2009]; 221400 Da (mass spectroscopy, in the presence of a long RNA containing 24 repeats of the AUUU motif, (AUUU)24A) [Kurimoto 2009]
pH optimum in Homo sapiens: 7-7.5 [Gibson 1988]
pH range in Homo sapiens: 7-7.4 (kinetic constants determined at pH 7.4, direct nonisotopic activity assay in human skin fibroblasts at pH 7.0) [Mack 2006b]
Temperature optimum in Homo sapiens: 37 °C (activity assay in human skin fibroblasts at) [Mack 2006b]
Crystal structure in Homo sapiens: AUH is crystallized with a long RNA containing 24 repeats of the AUUU motif. AUH structure is determined as an asymmetric dimer of trimers with a kink in the alignment of the trimer axes, resulting in the formation of two clefts with significantly different sizes [Kurimoto 2009]
Cloning in Homo sapiens: overexpression in Escherichia coli using the pMAL-c2 expression vector [Mack 2006b]; gene AUH, genotyping [Mercimek-Mahmutoglu 2011]
Purification in Homo sapiens: gel-filtration and SDS-PAGE [Mack 2006b]
Application in Homo sapiens: medicine (sensitive and specific enzymatic assay for 3-methylglutaconyl-CoA hydratase that enables the rapid enzymatic diagnosis of 3-methylglutaconic aciduria type I in cultured skin fibroblasts without the need for radiochemicals) [Loupatty 2004]; medicine (studies on the metabolic disease 3-methylglutaconic aciduria type I, characterized by abnormal organic acid profile and excessive urinary excretion of 3-methylglutaconic acid, 3-methylglutaric acid and 3-hydroxyisovaleric acid) [Mack 2006b]; medicine (studies on the metabolic disease 3-methylglutaconic aciduria) [Di Rosa 2006]
Names used in Homo sapiens: 3-methylglutaconyl-CoA hydratase [Loupatty 2004, Mack 2006b, Di Rosa 2006, Mercimek-Mahmutoglu 2011]; 3MGH [Loupatty 2004]; 3-MG-CoA [Mack 2006b, Di Rosa 2006]; AU RNA binding protein/enoyl-Coenzyme A hydratase (enzyme also possesses an RNA-binding activity to AUUU repeats) [Kurimoto 2009]; AUH [Kurimoto 2009, Su 2014]; 3-methylglutaconyl CoA hydratase [Su 2014]

Protein in Acinetobacter sp.: Q3HW12 (DSMZ 11652, strain IVS-B, formerly classified as Mycobacterium IVS-B) [Mack 2006a]
Natural substrates and products in Acinetobacter sp.: (S)-3-hydroxy-3-methylglutaryl-CoA -> trans-3-methylglutaconyl-CoA + H2O (isovalerate as sole carbon and energy source in Acinetobacter is metabolized via isovaleryl-CoA, oxidative (S)-leucine degradation pathway) [Mack 2006a]
Substrates and products in Acinetobacter sp.: (E)-glutaconyl-CoA -> ? [Mack 2006a]; (S)-3-hydroxy-3-methylglutaryl-CoA -> trans-3-methylglutaconyl-CoA + H2O [Mack 2006a]; (S)-3-hydroxyglutaryl-CoA -> ? [Mack 2006a]; 3-methylglutaconyl-CoA -> ? [Mack 2006a]
Cofactors in Acinetobacter sp.: cofactors not identified in the purified enzyme fraction [Mack 2006a]
Metals and ions in Acinetobacter sp.: stimulation by divalent metal ions such as Mg2+ not identified [Mack 2006a]
Inhibitors (-) in Acinetobacter sp.: not inhibited by EDTA [Mack 2006a]
KM in Acinetobacter sp.: addition of water to the (E)-isomer of 3-methylglutaconyl-CoA of the leucine degradative pathway, intermediate is (S)-3-hydroxy-3-methylglutaryl-CoA [Mack 2006a]; 0.01 mM for 3-methylglutaconyl-CoA [Mack 2006a]; 0.03 mM for (S)-3-hydroxy-3-methylglutaryl-CoA [Mack 2006a]; 0.04 mM for (E)-glutaconyl-CoA (hydration) [Mack 2006a]; 0.05 mM for (S)-3-hydroxyglutaryl-CoA (dehydration) [Mack 2006a]
kcat in Acinetobacter sp.: calculated with the subunit molecular mass of 3-methylglutaconyl-CoA hydratase of 28800 Dalton [Mack 2006a]; 13 s-1 for (S)-3-hydroxyglutaryl-CoA [Mack 2006a]; 18 s-1 for (E)-glutaconyl-CoA [Mack 2006a]; 60 s-1 for (S)-3-hydroxy-3-methylglutaryl-CoA [Mack 2006a]; 138 s-1 for 3-methylglutaconyl-CoA [Mack 2006a]
Specific activity in Acinetobacter sp.: assay in presence of 0.5 ml 50 mM potassium phosphate pH 7.0 and 0.1 mM glutaconyl-CoA, kinetic constants determined by HPLC, 3-methylated CoA-thiol esters identified as the real substrates as expected from the pathway of isovalerate oxidation, specificity constants of other substrates as glutaconyl-CoA and 3-hydroxyglutaryl-CoA are 22 and 7 times lower, no activities measured for crotonyl-CoA [Mack 2006a]
Subunits in Acinetobacter sp.: homotetramer (4 * 28800, four identical subunits, determined by SDS-PAGE) [Mack 2006a]
Molecular weight in Acinetobacter sp.: 28680 Da (deduced from amino acid sequence) [Mack 2006a]; 28800 Da (MALDI-TOF) [Mack 2006a]; 29000 Da (SDS-PAGE) [Mack 2006a]; 109000 Da (gel filtration) [Mack 2006a]
Cloning in Acinetobacter sp.: expressed in Escherichia coli, amino acid sequence determined, membership to the crotonase/isomerase super family classified by comparing protein seqences, up to 50% identity to amino acid sequences of more than 100 prokaryotic enoyl-CoA hydratases, 30% homology to the gene product of human AUH gene [Mack 2006a]
Purification in Acinetobacter sp.: from cell-free extracts of isovalerate-grown cells of Acinetobacter strain IVS-B by gel-filtration and SDS-PAGE [Mack 2006a]
Names used in Acinetobacter sp.: 3-methylglutaconyl-CoA hydratase [Mack 2006a]

Protein in Pseudomonas putida: PA2011 [Wong 2004]
Substrates and products in Pseudomonas putida: no activity with crotonyl-CoA and methylcrotonyl-CoA [Wong 2004]; trans-3-methylglutaconyl-CoA + H2O -> (S)-3-hydroxymethylglutaryl-CoA [Wong 2004]
Inhibitors (-) in Pseudomonas putida: 3-methylcrotonyl-CoA [Wong 2004]; crotonyl-CoA [Wong 2004]
Ki in Pseudomonas putida: 0.0317 mM for 3-methylcrotonyl-CoA (pH 7.09, 25°C, wild-type enzyme) [Wong 2004]; 0.0949 mM for crotonyl-CoA (pH 7.9, 25°C, wild-type enzyme) [Wong 2004]
KM in Pseudomonas putida: 0.0291 mM for trans-3-methylglutaconyl-CoA (pH 7.9, 25°C, wild-type enzyme) [Wong 2004]; 0.043 mM for trans-3-methylglutaconyl-CoA (pH 7.9, 25°C, mutant enzyme E138Q) [Wong 2004]; 0.08 mM for trans-3-methylglutaconyl-CoA (pH 7.9, 25°C, mutant enzyme E138D) [Wong 2004]
kcat in Pseudomonas putida: 0.00086 s-1 for trans-3-methylglutaconyl-CoA (pH 7.9, 25°C, mutant enzyme E138Q) [Wong 2004]; 0.064 s-1 for trans-3-methylglutaconyl-CoA (pH 7.9, 25°C, mutant enzyme E138D) [Wong 2004]; 2.1 s-1 for trans-3-methylglutaconyl-CoA (pH 7.9, 25°C, wild-type enzyme) [Wong 2004]
Variants in Pseudomonas putida: E138A (inactive mutant enzyme) [Wong 2004]; E138D (the ratio of turnover number to KM-value is 9fold lower than the wild-type ratio) [Wong 2004]; E138Q (the ratio of turnover number to KM-value is 3600fold lower than the wild-type ratio) [Wong 2004]; G118E (no activity with crotonyl-CoA, methylcrotonyl-CoA and methylglutaconyl-CoA) [Wong 2004]
Names used in Pseudomonas putida: (3S)-methylglutaconyl-CoA hydratase [Wong 2004]; MGCH [Wong 2004]

Protein in Arabidopsis thaliana: At4g16800 (F4JML5) [Latimer 2018]
Substrates and products in Arabidopsis thaliana: (S)-3-hydroxy-3-methylglutaryl-CoA -> trans-3-methylglutaconyl-CoA + H2O [Latimer 2018]
KM in Arabidopsis thaliana: 0.0531 mM for (S)-3-hydroxy-3-methylglutaryl-CoA (pH 8.0, 30°C) [Latimer 2018]
kcat in Arabidopsis thaliana: 23.4 s-1 for (S)-3-hydroxy-3-methylglutaryl-CoA (pH 8.0, 30°C) [Latimer 2018]
kcat/KM in Arabidopsis thaliana: 440 mM-1 s-1 for (S)-3-hydroxy-3-methylglutaryl-CoA (pH 8.0, 30°C) [Latimer 2018]
Function in Arabidopsis thaliana: physiological function (at4g16800 knockout plants subjected to dark-induced carbon starvation, display accelerated senescence in their rosette leaves as compared with control plants, and a marked increase in the accumulation of free and total leucine, isoleucine and valine. The seeds of the at4g16800 mutant show a similar accumulation of free branched-chain amino acids) [Latimer 2018]
Localisation in Arabidopsis thaliana: mitochondrion [Latimer 2018]
Cloning in Arabidopsis thaliana: expression in Escherichia coli [Latimer 2018]
Names used in Arabidopsis thaliana: At4g16800 [Latimer 2018]

Protein in Trypanosoma brucei: studied in [de Lima Stein 2017]
Function in Trypanosoma brucei: physiological function (the depletion of 3-MGCoA-H by RNAi affects minimally the proliferation of both insect and mammalian bloodstream forms. An excess of leucine in the culture medium causes growth defects in cells depleted of 3-MGCoA-H, which can be reestablished by mevalonate. Procyclics depleted of the 3-MGCoA-H present reduced levels of synthesized steroids relative to cholesterol that is scavenged by the parasite) [de Lima Stein 2017]
Localisation in Trypanosoma brucei: mitochondrion (mitochondrial matrix) [de Lima Stein 2017]
Source tissue in Trypanosoma brucei: bloodstream form (enzyme is expressed in both insect and mammalian bloodstream forms of Trypanosoma brucei) [de Lima Stein 2017]
Cloning in Trypanosoma brucei: expression in Escherichia coli [de Lima Stein 2017]
Names used in Trypanosoma brucei: 3-MGCoA-H [de Lima Stein 2017]; Tb427.10.4000 [de Lima Stein 2017]; Tb427.10.4000 (gene locus) [de Lima Stein 2017]

Protein in Bos taurus: studied in [Hilz 1958]
Substrates and products in Bos taurus: (S)-3-hydroxy-3-methylglutaryl-CoA <=> trans-3-methylglutaconyl-CoA + H2O [Hilz 1958]; trans-3-methylglutaconyl-CoA + H2O -> (S)-3-hydroxymethylglutaryl-CoA [Hilz 1958]
Inhibitors (-) in Bos taurus: Mersalyl [Hilz 1958]
Source tissue in Bos taurus: liver [Hilz 1958]
pH optimum in Bos taurus: 7 [Hilz 1958]
pH range in Bos taurus: 6-8.5 (pH 6.0: about 80% of maximal activity, pH 8.5: about 50% of maximal activity) [Hilz 1958]

Protein in Myxococcus xanthus: crt (Q1D5Y4) [Bock 2016]
Variants in Myxococcus xanthus: E112Q/E132Q/R69A (protein is insoluble) [Bock 2016]; E112Q/E132Q/R69A/Y231F (protein is insoluble) [Bock 2016]; E112Q/E132Q/Y231F (protein is insoluble) [Bock 2016]
Crystal structure in Myxococcus xanthus: structures refined to 2.05 and 1.1 A, in the apo form and bound to coenzyme A, respectively. The dehydration of 3-hydroxy-3-methylglutaryl CoA to 3-methylglutaconyl CoA involves Glu112 and Glu132 and likely employs the typical crotonase acid-base mechanism. Residues Tyr231 and Arg69 are key players in positioning the substrate to enable catalysis [Bock 2016]
Cloning in Myxococcus xanthus: expression in Escherichia coli [Bock 2016]
Names used in Myxococcus xanthus: LiuC [Bock 2016]

Protein in Acinetobacter sp. DSM 11652: Q3HW12 (DSMZ 11652, strain IVS-B, formerly classified as Mycobacterium IVS-B) [Mack 2006a]
Natural substrates and products in Acinetobacter sp. DSM 11652: (S)-3-hydroxy-3-methylglutaryl-CoA -> trans-3-methylglutaconyl-CoA + H2O (isovalerate as sole carbon and energy source in Acinetobacter is metabolized via isovaleryl-CoA, oxidative (S)-leucine degradation pathway) [Mack 2006a]
Substrates and products in Acinetobacter sp. DSM 11652: (E)-glutaconyl-CoA -> ? [Mack 2006a]; (S)-3-hydroxy-3-methylglutaryl-CoA -> trans-3-methylglutaconyl-CoA + H2O [Mack 2006a]; (S)-3-hydroxyglutaryl-CoA -> ? [Mack 2006a]; 3-methylglutaconyl-CoA -> ? [Mack 2006a]

Protein in Ovis aries: studied in [Messner 1975]
Reaction and mechanism in Ovis aries: (S)-3-hydroxy-3-methylglutaryl-CoA = trans-3-methylglutaconyl-CoA + H2O (syn-addition-elimination of H2O) [Messner 1975]
Natural substrates and products in Ovis aries: (S)-3-Hydroxy-3-methylglutaryl-CoA -> ? (enzyme is involved in Leu degradation) [Messner 1975]
Substrates and products in Ovis aries: (S)-3-hydroxy-3-methylglutaryl-CoA -> trans-3-methylglutaconyl-CoA + H2O [Messner 1975]
Source tissue in Ovis aries: liver [Messner 1975]

Protein in Catharanthus roseus: studied in [Hermans-Lokkerbol 1996, Van der Heijden 1994]
Substrates and products in Catharanthus roseus: (S)-3-hydroxy-3-methylglutaryl-CoA -> trans-3-methylglutaconyl-CoA + H2O [Hermans-Lokkerbol 1996, Van der Heijden 1994]
Source tissue in Catharanthus roseus: cell culture [Hermans-Lokkerbol 1996]
Purification in Catharanthus roseus: partial [Van der Heijden 1994]

Protein in Pseudomonas putida PA2011: PA2011 [Wong 2004]
Substrates and products in Pseudomonas putida PA2011: no activity with crotonyl-CoA and methylcrotonyl-CoA [Wong 2004]; trans-3-methylglutaconyl-CoA + H2O -> (S)-3-hydroxymethylglutaryl-CoA [Wong 2004]

Protein in Myxococcus xanthus DK 1622: crt (Q1D5Y4) [Bock 2016]

Protein in Trypanosoma brucei Lister 427: studied in [de Lima Stein 2017]

References:
[Messner 1975] Messner, B.; Eggerer, H.; Cornforth, J.W.; Mallaby, R. Substrate stereochemistry of the hydroxymethylglutaryl-CoA lyase and methylglutaconyl-CoA hydratase reactions (1975), Eur. J. Biochem., 53, 255-264.
[Hilz 1958] Hilz, H.; Knappe, J.; Ringelmann, E.; Lynen, F. Methylglutaconase, eine neue Hydratase, die am Stoffwechsel verzweigter Carbonsaeuren beteiligt ist (1958), Biochem. Z., 329, 476-489.
[Hermans-Lokkerbol 1996] Hermans-Lokkerbol, A.; van der Heijden, R.; Verpoorte, R. Isocratic high-performance liquid chromatography of coenzyme A esters involved in the metabolism of 3S-hydroxy-3-methylglutaryl-coenzyme A. Detection of related enzyme activities in Catharanthus roseus plant cell culture (1996), J. Chromatogr. A, 752, 123-130.
[Gibson 1988] Gibson, K.M. Assay of 3-methylglutaconyl-CoA hydratase (1988), Methods Enzymol., 166, 214-218.
[Gibson 1992] Gibson, K.M. 3-Methylglutaconyl-coenzyme-A hydratase deficiency: a new case (1992), J. Inherit. Metab. Dis., 15, 363-366.
[Narisawa 1989] Narisawa, K.; Gibson, K.M.; Sweetman, L.; Nyhan, W.L. 3-Methylglutaconyl-CoA hydratase, 3-methylcrotonyl-CoA carboxylase and 3-hydroxy-3-methylglutaryl-CoA lyase deficiencies: a coupled enzyme assay useful for their detection (1989), Clin. Chim. Acta, 184, 57-64.
[Van der Heijden 1994] Van der Heijden, R.; de Boer-Hlupa, V.; Verpoorte, R.; Duine, J.A. Enzymes involved in the metabolism of 3-hydroxy-3-methylglutaryl-coenzyme A in Catharanthus roseus (1994), Plant Cell, 38, 345-349.
[Wong 2004] Wong, B.J.; Gerlt, J.A. Evolution of function in the crotonase superfamily: (3S)-methylglutaconyl-CoA hydratase from Pseudomonas putida (2004), Biochemistry, 43, 4646-4654.
[Loupatty 2004] Loupatty, F.J.; Ruiter, J.P.N.; Ijlst, L.; Duran, M.; Wanders, R.J.A. Direct nonisotopic assay of 3-methylglutaconyl-CoA hydratase in cultured human skin fibroblasts to specifically identify patients with 3-methylglutaconic aciduria type I (2004), Clin. Chem., 50, 1447-1450.
[Mack 2006a] Mack, M.; Liesert, M.; Zschocke, J.; Peters, V.; Linder, D.; Buckel, W. 3-Methylglutaconyl-CoA hydratase from Acinetobacter sp (2006), Arch. Microbiol., 185, 297-306.
[Mack 2006b] Mack, M.; Schniegler-Mattox, U.; Peters, V.; Hoffmann, G.F.; Liesert, M.; Buckel, W.; Zschocke, J. Biochemical characterization of human 3-methylglutaconyl-CoA hydratase and its role in leucine metabolism (2006), FEBS J., 273, 2012-2022.
[Di Rosa 2006] Di Rosa, G.; Deodato, F.; Loupatty, F.J.; Rizzo, C.; Carrozzo, R.; Santorelli, F.M.; Boenzi, S.; DAmico, A.; Tozzi, G.; Bertini, E.; Maiorana, A.; Wanders, R.J.; Dionisi-Vici, C. Hypertrophic cardiomyopathy, cataract, developmental delay, lactic acidosis: a novel subtype of 3-methylglutaconic aciduria (2006), J. Inherit. Metab. Dis., 29, 546-550.
[Kurimoto 2009] Kurimoto, K.; Kuwasako, K.; Sandercock, A.; Unzai, S.; Robinson, C.; Muto, Y.; Yokoyama, S. AU-rich RNA-binding induces changes in the quaternary structure of AUH (2009), Proteins, 75, 360-372.
[Mercimek-Mahmutoglu 2011] Mercimek-Mahmutoglu, S.; Tucker, T.; Casey, B. Phenotypic heterogeneity in two siblings with 3-methylglutaconic aciduria type I caused by a novel intragenic deletion (2011), Mol. Genet. Metab., 104, 410-413.
[Su 2014] Su, B.; Ryan, R.O. Metabolic biology of 3-methylglutaconic acid-uria: a new perspective (2014), J. Inherit. Metab. Dis., 37, 359-368.
[Bock 2016] Bock, T.; Reichelt, J.; Mueller, R.; Blankenfeldt, W. The Structure of LiuC, a 3-hydroxy-3-methylglutaconyl CoA dehydratase involved in isovaleryl-CoA biosynthesis in Myxococcus xanthus, reveals insights into specificity and catalysis (2016), ChemBioChem, 17, 1658-1664 .
[de Lima Stein 2017] de Lima Stein, M.L.; Icimoto, M.Y.; de Castro Levatti, E.V.; Oliveira, V.; Straus, A.H.; Schenkman, S. Characterization and role of the 3-methylglutaconyl coenzyme A hidratase in Trypanosoma brucei (2017), Mol. Biochem. Parasitol., 214, 36-46 .
[Latimer 2018] Latimer, S.; Li, Y.; Nguyen, T.T.H.; Soubeyrand, E.; Fatihi, A.; Elowsky, C.G.; Block, A.; Pichersky, E.; Basset, G.J. Metabolic reconstructions identify plant 3-methylglutaconyl-CoA hydratase that is crucial for branched-chain amino acid catabolism in mitochondria (2018), Plant J., 95, 358-370 .